MNXR119125: reaction in the MetaNetX namespace

Reaction: CTP + H(+) + 2-amino-4-phosphonobutanoate = diphosphate + CO2 + CMP-5'-(3-aminopropyl)phosphonate
Mass and charge balanced.
EC numbers: 2.7.7

The same reaction in each source database:
- MetaCyc RXN-15078: 2-amino-4-phosphonobutanoate + CTP + H+ => CMP-5'-3-(aminopropyl)phosphonate + diphosphate + CO2
- ModelSEED rxn47210: CTP + 2-amino-4-phosphonobutanoate = CO2 + PPi + CMP-5'-3-(aminopropyl)phosphonate
